Caption: Various degradative signalling pathways involved in neurodegenerative diseases namely, ubiquitin proteasomal degradative mechanism, selective autophagy such as macro autophagy, mitophagy and chaperone-mediated autophagy
Paper: Current aspects of targeting cellular senescence for the therapy of neurodegenerative diseases. Ravindran Jaganathan, et al. Front Aging Neurosci. 2025;17(NA). PMC12507758, F2
Pathway figure: Current aspects of targeting cellular senescence for the therapy of neurodegenerative diseases
